# YES1 (YES proto-oncogene 1, Src family tyrosine kinase)

Organism: Homo sapiens
Source: iPTMnet

Substrates (phosphorylation sites) (8):
- CD46 (CD46 molecule): Y353 (HPRD); Y338 (HPRD); Y368 (HPRD); Y324 (HPRD); Y354 (neXtProt); PMID 11901164
- CDK4 (cyclin dependent kinase 4): Y17 (neXtProt); Y17 (SIGNOR); PMID 18479465
- CDKN1B (cyclin dependent kinase inhibitor 1B): Y74 (HPRD); Y88 (HPRD); Y74 (neXtProt); Y88 (neXtProt); Y89 (neXtProt); PMID 17254967
- PARD3 (par-3 family cell polarity regulator): Y1127 (neXtProt); PMID 17053785
- PRKCD (protein kinase C delta): Y313 (neXtProt); Y334 (neXtProt); PMID 18387943
- PTK2 (protein tyrosine kinase 2): Y576 (neXtProt); PMID 16293639
- WBP2 (WW domain binding protein 2): Y192 (SIGNOR); Y231 (SIGNOR); PMID 21642474
- YES1 (YES proto-oncogene 1, Src family tyrosine kinase): Y426 (HPRD); Y32 (neXtProt); Y426 (neXtProt); Y426 (SIGNOR); Y426 (UniProt); PMID 18669648, 18691976, 18707149, 19651622, 9794236, 9058199, 17081983
